# Glutamate decarboxylase 1 (gene GAD1, UniProt Q0VCA1, BMDBP00862, locus 2q21)

Organism: Bos taurus
Type: enzyme
EC: 4.1.1.15
General function: Amino acid transport and metabolism
Specific function: Catalyzes the production of GABA.

## Reactions
L-Aspartic acid => Beta-Alanine + Carbon dioxide
L-Glutamic acid => Gamma-Aminobutyric acid + Carbon dioxide
3-Sulfinoalanine => Hypotaurine + Carbon dioxide
Cysteic acid => Taurine + Carbon dioxide

## Associated metabolites
Gamma-Aminobutyric acid; L-Glutamic acid; Pyridoxal 5'-phosphate

## Pathways
Aspartate Metabolism (SMP0087165); beta-Alanine Metabolism (SMP0087180); Glutamate Metabolism (SMP0087169); Taurine and Hypotaurine Metabolism (SMP0087214)